# bacterioferritin
KEGG ortholog K03594
Symbol: bfr
EC: 1.16.3.1

Reactions catalysed:
- Oxygen + 4 Fe2+ + 4 H+ <=> 4 Fe3+ + 2 H2O (R00078)

Pathways:
- Porphyrin metabolism (map00860)

Functional classification:
- Enzymes > 1. Oxidoreductases > 1.16  Oxidizing metal ions > 1.16.3  With oxygen as acceptor > 1.16.3.1  ferroxidase

Genes in model organisms:
- Escherichia coli K-12 MG1655: bfr
- Mycobacterium tuberculosis H37Rv: bfrA
- Pseudomonas aeruginosa PAO1: bfrB, bfrA, PA4880
- Synechocystis sp. PCC 6803: bfr

Cross-references:
- COG: COG2193
- GO: 0004322

References:
- Yang X et al. The iron oxidation and hydrolysis chemistry of Escherichia coli bacterioferritin. Biochemistry 39:4915-23 (2000) doi:10.1021/bi992631f
